Organism: Bordetella parapertussis (strain 12822 / ATCC BAA-587 / NCTC 13253)

Sub-pathway: malonyl-CoA from acetyl-CoA
Step 1 of 1: Acetyl-coenzyme A carboxylase carboxyl transferase subunit alpha, gene accA (BPP2285), UniProt Q7W860, EC 2.1.3.15
  N(6)-carboxybiotinyl-L-lysyl-[protein] + acetyl-CoA = N(6)-biotinyl-L-lysyl-[protein] + malonyl-CoA [RHEA:54728]
  Location: Cytoplasm
  Function: Component of the acetyl coenzyme A carboxylase (ACC) complex. First, biotin carboxylase catalyzes the carboxylation of biotin on its carrier protein (BCCP) and then the CO(2) group is transferred by the carboxyltransferase to acetyl-CoA to form malonyl-CoA.
  Evidence for the pathway: by sequence model

Pathway: malonyl-CoA biosynthesis (lipid metabolism) in Bordetella parapertussis (strain 12822 / ATCC BAA-587 / NCTC 13253).
